Tobacco Smoke Pollution (part 3 of 9)
Homo sapiens, Comparative Toxicogenomics Database, MeSH D014028

- NDUFS5, NDUFV2, NDUFV2-AS1, NECAB2, NECAP1, NECTIN1, NEDD4L, NELFB, NENF, NEU1, NFIL3, NFKB2, NFKBIA, NFKBID, NFKBIE, NFKBIZ, NFRKB, NFXL1, NGRN, NHERF2, NHLH1, NHLRC1, NHP2, NIBAN3, NICOL1, NIFK, NIP7, NIPA1, NIPA2, NIPAL1, NIPAL3, NIPAL4, NIPBL, NKAPD1, NKAPL, NKIRAS1, NKX1-2, NKX2-1, NKX2-8, NLE1, NLGN2, NLGN3, NLRC4, NLRP6, NMB, NME1, NME2, NMRAL2P, NMRK2, NMUR2, NOB1, NOC3L, NOL11, NOL7, NOLC1, NOMO1, NOMO3, NOP10, NOP16, NOP2, NOP56, NOP58, NOP9, NORAD, NOS1, NOS3, NOTCH2, NOTCH3, NPAS2, NPAT, NPC1, NPEPPS, NPFFR2, NPHS1, NPL, NPPC, NPR3, NR0B1, NR1D2, NR1H2, NR2C2AP, NR3C1, NRBF2, NRBP1, NRCAM, NRG1, NRIP1, NRP2, NSF, NSMAF, NSMF, NSRP1, NSUN2, NSUN5, NT5DC4, NTAN1, NTHL1, NTMT1, NTN3, NTN4, NTNG1, NTNG2, NTPCR, NTRK2, NUCB1, NUDCD1, NUDT4, NUFIP2, NUP153, NUP160, NUPR1, NUTM2A-AS1, NUTM2B, NUTM2E, NWD2, NXN, NXT1, OCA2, OCIAD2, ODAPH, OIT3, OLFM1, ONECUT3, OPN3, ORC5, OSBP, OSBPL10, OSBPL2, OSBPL8, OSER1-DT, OSGIN2, OSM, OST4, OSTF1, OSTM1, OTOF, OTUB2, OTUD5, OTUD6B, OVOL1, OXT, P2RX2, P2RY2, P2RY6, P4HA1, P4HA3, P4HB, PACC1, PACSIN2, PADI1 (PMID 33660061)
- PADI3, PAFAH1B1, PAFAH1B3, PAG1, PAIP2, PAK1IP1, PAK2, PALD1, PALLD, PALS1, PALS2, PAM, PANK2, PAPOLA, PAPPA, PARD6A, PARD6B, PARM1, PARP4, PARS2, PATL1, PAWR, PAXIP1, PBDC1, PC, PCDH1, PCDH9, PCDHAC2, PCDHGA10, PCDHGA9, PCDHGB6, PCDHGB7, PCDHGC3, PCGF5, PCID2, PCK2, PCLO, PCNP, PCOLCE2, PCSK7, PDCD10, PDE2A, PDE4D, PDE9A, PDF, PDHX, PDIA3, PDK1, PDLIM3, PDP1, PDRG1, PDXDC1, PDZK1, PEDS1, PEF1, PELATON, PELI1, PELI3, PFDN2, PFN1, PGAM1, PGAM5, PGAP4, PGAP6, PGCKA1, PGLYRP3, PGM2, PGPEP1, PHACTR1, PHB1, PHC2, PHETA1, PHETA2, PHEX, PHF10, PHF13, PHF20L1, PHF23, PHF24, PHF5A, PHKB, PHLDA1, PHLDA2, PHLDA3, PHLDB2, PHLPP1, PHLPP2, PHOSPHO1, PHTF2, PI4K2A, PICALM, PIERCE2, PIK3CA, PILRA, PIM3, PINK1, PINX1, PIP, PIP4K2A, PIP4K2C, PIP4P1, PIP5K1A, PIP5K1B, PIP5K1C, PITHD1, PITPNA, PITPNB, PITPNC1, PITPNM2, PITPNM3, PITRM1, PITRM1-AS1, PITX1, PJA2, PKD1L1, PKM, PKNOX1, PKNOX2, PKP3, PLA2G12B, PLA2G15, PLA2G4E-AS1, PLA2R1, PLAAT5, PLAT, PLBD1, PLBD2, PLCB1, PLCD3, PLCG2, PLCXD1, PLCXD2, PLEC, PLEK2, PLEKHA8, PLEKHA8P1, PLEKHB2, PLEKHF1, PLEKHG1, PLEKHG3, PLEKHJ1, PLEKHM1, PLEKHM2, PLEKHO1, PLOD1, PLOD3, PLPP3, PLPP6, PLRG1, PLS1 (PMID 33660061)
- PLS3, PLVAP, PMEPA1, PMM2, PNLIPRP3, PNO1, PNPLA2, PNPLA5, PNPLA6, PNPLA8, PNRC2, PODXL2, POGK, POLB, POLR1B, POLR1D, POLR1E, POLR1H, POLR2D, POLR2F, POLR2K, POLR2L, POLR2M, POLR3B, POLR3C, POLR3D, POLR3E, POM121, POMP, PON2, POP1, POPDC3, PORCN, POU2F3, PPA1, PPARA, PPARG, PPAT, PPCDC, PPDPF, PPFIA1, PPIA, PPIB, PPIC, PPIF, PPL, PPM1B, PPM1D, PPME1, PPP1CA, PPP1CB, PPP1R14B, PPP1R15B, PPP1R3D, PPP1R3F, PPP2CA, PPP2R1B, PPP2R2C, PPP2R5B, PPP4C, PPP4R1, PPP4R3A, PPP6R3, PPRC1, PPTC7, PRDM1, PRDM4, PRDM7, PREB, PRECSIT, PRELID1, PRELID3B, PREP, PRKAA2, PRKAB1, PRKAG2, PRKAR1A, PRKCD, PRKCI, PRKD2, PRKX, PRLH, PRMT5, PRMT6, PRNP, PROCR, PROSER1, PROSER2, PRPF39, PRPF4, PRR5, PRRC2C, PRRG4, PRSS22, PRSS3, PRSS37, PRSS8, PRX, PRXL2A, PRXL2C, PSAP, PSAT1, PSCA, PSD3, PSEN1, PSG3, PSKH1, PSMA1, PSMA7, PSMB1, PSMB4, PSMB6, PSMC1, PSMD10, PSMD2, PSMD3, PSMD8, PSME3, PSME4, PSPC1, PSPH, PSPN, PSTPIP2, PTBP1, PTBP3, PTCHD4, PTDSS1, PTDSS2, PTGER1, PTGER3, PTGES, PTGES2, PTGFRN, PTGR1, PTGS1, PTH1R, PTHLH, PTK6, PTP4A1, PTP4A2, PTPA, PTPN1, PTPN11, PTPN12, PTPN13, PTPRE, PTPRH, PTPRJ, PTS, PUM3 (PMID 33660061)
- PUS1, PUS3, PUS7L, PVR, PWP2, PXDC1, PYCR1, PYGB, PYGL, PYGM, PYGO2, PYROXD1, PYY2, QPCT, QSOX1, QTRT2, R3HDM4, RAB10, RAB12, RAB1A, RAB1B, RAB22A, RAB25, RAB30, RAB31, RAB35, RAB38, RAB39B, RAB3B, RAB3IP, RAB43, RAB5A, RAB5B, RAB5C, RAB5IF, RAB7A, RAB9A, RABGGTB, RAC2, RAD23B, RAD54L2, RADIL, RAET1G, RAI14, RALBP1, RAN, RAP1B, RAP1GDS1, RAP2A, RAP2B, RAP2C, RAPGEF1, RAPGEF2, RARRES2, RASA2, RASAL1, RASAL2, RASAL2-AS1, RASEF, RASGRP1, RASGRP2, RASSF7, RB1, RB1CC1, RBBP5, RBM12, RBM12B, RBM18, RBM27, RBM44, RBM47, RBM7, RBMXL1, RBP1, RBPMS, RBPMS-AS1, RC3H2, RCAN1, RCAN2, RCC1, RCE1, RCHY1, RCN1, RCOR1, RCSD1, RDH10-AS1, RDH11, REEP3, REL, REL-DT, RELL1, RELL2, RELN, RELT, REN, RESF1, RETREG1, RETREG3, RETSAT, REXO4, RFFL, RFLNB, RFNG, RFXANK, RGL1, RGP1, RGPD2, RGS10, RHBDF1, RHCG, RHEBL1, RHO, RHOA, RHOB, RHOC, RHOD, RHOG, RICTOR, RIF1, RILPL2, RIMOC1, RIN1, RINL, RIOK1, RIPPLY2, RLBP1, RLIG1, RMC1, RMI1, RMP24, RNASE6, RNASEL, RND1, RNF10, RNF11, RNF111, RNF112, RNF114, RNF126, RNF128, RNF133, RNF138, RNF139, RNF146, RNF148, RNF149, RNF175, RNF181, RNF183, RNF19B (PMID 33660061)
- RNF208, RNF213, RNF222, RNF223, RNF224, RNF225, RNF24, RNF25, RNF39, RNF41, RNF6, RNF8, RNPEPL1, RNPS1, ROCK1, ROR1, ROR2, RORA, RP1L1, RP2, RPAP2, RPF2, RPL13AP20, RPL23A, RPL23AP87, RPL34-DT, RPL36A, RPLP0P2, RPN2, RPP25, RPP40, RPS19BP1, RPS26, RPS27L, RPS6KA3, RPS6KA4, RPS6KA5, RPSAP52, RPTN, RPUSD1, RRAGC, RRAGD, RRAS, RRAS2, RRBP1, RRM2B, RRP1, RRP15, RRP36, RRP7A, RRP9, RRS1, RRS1-DT, RSBN1, RSF1, RSL24D1, RTN2, RTN4, RUBCN, RUSC1, RWDD1, RYBP, S100A10, S100A11, S100A12, S100A14, S100A16, S100A2, S100A4, S100A6, S100A7, S100A7A, S1PR1, S1PR2, SAFB, SAMD10, SAMD12, SAMD4A, SAMD4B, SAMD5, SAMD9, SAP130, SARAF, SARS1, SASH1, SASH3, SAV1, SBF2-AS1, SBK1, SBK3, SC5D, SCAF1, SCAMP3, SCARB1, SCAT1, SCAT8, SCEL, SCG2, SCIN, SCUBE2, SDAD1, SDAD1P1, SDC1, SDCBP, SDCBP2, SDF2L1, SDHAF1, SEC14L1, SEC14L2, SEC16A, SEC23A, SEC23B, SEC23IP, SEC24B, SEC24C, SECTM1, SEH1L, SEL1L, SEL1L3, SELENOI, SEMA3B, SEMA6C, SENP3, SEPHS2, SEPTIN10, SEPTIN9-DT, SERAC1, SERHL, SERINC1, SERINC2, SERINC3, SERINC5, SERPINB1, SERPINB13, SERPINB4, SERPINB5, SERPINB8, SERPIND1, SERPINE1, SERPINE2, SERPINE3, SERTAD2, SERTAD3, SESTD1, SETD3, SETD5, SETD7, SETD9, SETX, SFN (PMID 33660061)
- SFRP2, SFT2D1, SFXN4, SGPP1, SGSH, SGSM1, SGTA, SGTB, SH2B2, SH2D1B, SH2D4A, SH2D4B, SH2D5, SH3BGR, SH3BGRL3, SH3BP2, SH3BP4, SH3BP5, SH3GL1, SH3GLB1, SH3PXD2B, SH3RF1, SH3TC1, SHB, SHC1, SHC4, SHISA4, SHISA7, SHISAL1, SHLD3, SHMT2, SHOC1, SHOC2, SHROOM1, SIGLEC11, SIK2, SIK3, SIKE1, SIN3A, SINHCAF, SIPA1, SIPA1L2, SIRPB1, SIRPB2, SIRT1, SIRT6, SIRT7, SLAMF7, SLBP, SLC10A1, SLC10A3, SLC10A6, SLC12A2, SLC12A6, SLC12A7, SLC12A8, SLC13A5, SLC15A3, SLC16A1, SLC16A13, SLC16A3, SLC16A4, SLC16A6, SLC16A7, SLC17A5, SLC17A8, SLC18A2, SLC19A2, SLC1A1, SLC1A5, SLC20A2, SLC22A1, SLC22A13, SLC22A14, SLC23A3, SLC25A1, SLC25A15, SLC25A20, SLC25A24, SLC25A28, SLC25A32, SLC25A33, SLC25A39, SLC25A44, SLC25A47, SLC26A11, SLC26A4, SLC26A9, SLC2A1, SLC2A12, SLC2A1-DT, SLC2A8, SLC2A9, SLC30A1, SLC31A1, SLC35A2, SLC35A3, SLC35A4, SLC35B2, SLC35C1, SLC35F2, SLC35F3, SLC35F5, SLC35F6, SLC35G1, SLC35G2, SLC36A1, SLC37A2, SLC38A1, SLC38A12, SLC38A2, SLC38A5, SLC38A7, SLC38A9, SLC39A1, SLC39A14, SLC39A2, SLC39A7, SLC44A3, SLC45A1, SLC45A4, SLC48A1, SLC49A4, SLC4A2, SLC4A7, SLC50A1, SLC52A2, SLC52A3, SLC5A1, SLC5A10, SLC5A6, SLC67A2, SLC6A11, SLC6A12, SLC6A4, SLC6A8, SLC6A9, SLC71A1, SLC7A1, SLC7A11-AS1, SLC8A2, SLC8B1, SLC9A6, SLC9A9, SLC9B1, SLIRP, SLK, SLMAP, SMAD3, SMAGP (PMID 33660061)
- SMAP1, SMAP2, SMCHD1, SMCO4, SMCR8, SMG1P7, SMIM10L2B, SMIM13, SMIM15, SMIM29, SMIM31, SMOX, SMPD1, SMPDL3A, SMPDL3B, SMPX, SMS, SMTN, SMURF1, SNAI2, SNAP23, SNAP91, SNCG, SNHG15, SNHG17, SNHG26, SNHG3, SNN, SNPH, SNRK, SNW1, SNX11, SNX12, SNX13, SNX16, SNX18, SNX22, SNX33, SNX8, SNX9, SOCS4, SORL1, SOS1, SOS2, SOWAHB, SOWAHC, SOX15, SOX21-AS1, SOX4, SOX7, SP1, SP6, SPAG9, SPART, SPATA2, SPATA2L, SPATC1L, SPDYA, SPIB, SPINK1, SPINK4, SPINK8, SPINT1, SPINT2, SPIRE1, SPIRE2, SPMAP2L, SPNS2, SPOCD1, SPOCK1, SPOPL, SPRED2, SPRED3, SPRING1, SPRR1B, SPRR2A, SPRR2D, SPRR2E, SPRR2G, SPRR4, SPRYD4, SPRYD7, SPSB1, SPTBN1, SPTBN5, SQOR, SRC, SRD5A3, SREK1IP1, SRF, SRM, SRMS, SRP72, SRPK1, SRPX2, SRSF2, SRSF3, SRSF7, SSBP1, SSR3, SSU72, ST3GAL1, ST3GAL3, ST3GAL4, ST6GAL1, STAB1, STAG2, STAP2, STARD4, STARD7, STAT4, STATH, STBD1, STC2, STIM1, STK10, STK17A, STK17B, STK24, STK26, STK38L, STK39, STK4, STK40, STON1, STON2, STPG1, STRA6, STRAP, STRIP2, STRN, STRN3, STRN4, STS, STT3B, STX10, STX11, STX12, STX1A, STX4, STX5, STX6, STXBP2, STXBP5, SUB1, SUCO, SUGCT, SUGT1, SUPV3L1, SURF4 (PMID 33660061)
- SURF6, SUV39H2, SYNCRIP, SYNGR2, SYNJ2, SYT1, SYVN1, SZRD1, TAB3, TAC1, TAC3, TACC1, TACC2, TACR2, TADA2B, TAF1A, TAF1D, TAF4B, TAF5L, TANC1, TANC2, TANGO6, TANK, TAOK3, TAP1, TAP2, TAS1R3, TAS2R4, TAS2R5, TAT, TATDN2, TAX1BP1, TBC1D1, TBC1D12, TBC1D16, TBC1D2, TBC1D22B, TBC1D23, TBC1D5, TBK1, TBKBP1, TBL1Y, TBP, TBR1, FASTKD4, TBX2, TBX4, TBXAS1, TC2N, TCAF2, TCF24, TCIM, TCN1, TCP11L2, TDG, TDH, TDP2, TDRG1, TENM2, TENM3, TERF2, TES, TEX19, TEX2, TEX55, TFE3, TFF1, TFR2, TG, TGDS, TGFB2-AS1, TGFBI, TGFBR1, TGFBRAP1, TGIF1, TGM2, TGM5, THAP1, THAP12, THAP2, THAP5, THBS4-AS1, THOC5, THRB, THSD1, THUMPD3-AS1, TIAM1, TICAM2, TIGAR, TIGD1, TIGD5, TIGD7, TIMM10, TIMM13, TIMM22, TIMM44, TIMM8A, TIMM8B, TIMP3, TINAGL1, TK2, TKT, TLE1, TLE3, TLL2, TLNRD1, TLR10, TM2D2, TM2D3, TM4SF1, TM6SF1, TM7SF3, TM9SF3, TMBIM1, TMBIM6, TMC1, TMC7, TMCC3, TMED3, TMED7, TMED9, TMEM102, TMEM106B, TMEM115, TMEM116, TMEM120A, TMEM126B, TMEM132A, TMEM147, TMEM156, TMEM158, TMEM164, TMEM165, TMEM167A, TMEM177, TMEM178B, TMEM184B, TMEM185B, TMEM202-AS1, TMEM208, TMEM214, TMEM217, TMEM221, TMEM222, TMEM240, TMEM246-AS1, TMEM267, CDC50A, CDC50B, TMEM38A (PMID 33660061)
- TMEM40, TMEM45B, TMEM51, TMEM54, TMEM62, TMEM63B, TMEM64, TMEM87B, TMEM92, TMEM92-AS1, TMOD1, TMPRSS11D, TMPRSS13, TMPRSS2, TMPRSS4, TMSB10, TMSB4X, TMTC2, TMUB1, TMUB2, TNFAIP1, TNFRSF10B, TNFRSF10C, TNFRSF11A, TNFRSF12A, TNFRSF1A, TNFRSF1B, TNFSF12, TNFSF18, TNFSF9, TNIP1, TNIP3, CNOT12, TNKS2, TNNT2, TNNT3, TNPO1, TOB2, TOM1L1, TOM1L2, TOMM34, TOMM40, TOMM5, TOMM70, TOP1, TOPORS, TOR1A, TOR1AIP1, TOR1AIP2, TOR1B, TOR4A, TOX3, TOX4, TP53BP2, TP53I3, TP63, TPBG, TPCN1, TPD52L1, TPD52L2, TPI1, TPM3P9, TPM4, TPMT, TPP1, TPPP, TPRA1, TPRG1L, TPRN, TPST2, TPT1, TRABD, TRAF3, TRAF6, TRAFD1, TRAM2-AS1, TRAPPC1, TRAPPC2B, TRAPPC6B, TREML1, TREML4, TRH, TRIAP1, TRIB3, TRIM2, TRIM22, TRIM23, TRIM24, TRIM27, TRIM39, TRIM5, TRIM56, TRIM62, TRIML2, TRIO, TRIP10, TRIP12, TRIP6, TRMT1, TRMT10C, TRMT44, TRMT5, TRMT6, TRNP1, TRPC6, TRPV3, TSACC, TSC22D3, TSC22D4, TSHZ1, TSKU, TSPAN17, TSPAN5, TSPAN7, TSPAN9, TSPO, TSR1, TST, TTC22, TTC33, TTC39B, TTC4, TTC9, TTC9-DT, TTLL12, TTYH1, TTYH3, TUBA1C, TUBA4A, TUBB1, TUBE1, TULP3, TUT7, TWF2, TWIST1, TWNK, TXK, TXLNG, TXNDC11, TXNDC12, TXNDC17, TXNL1, TYRO3, TYRP1, U2AF1, UBA2, UBA6, UBALD1, UBALD2, UBAP1 (PMID 33660061)
- UBASH3B, UBBP4, UBE2B, UBE2D2, UBE2D3-AS1, UBE2F, UBE2H, UBE2J1, UBE2K, UBE2W, UBE2Z, UBE3A, UBIAD1, UBL3, UBL4A, UBLCP1, UBQLN1, UBQLN2, UBQLN4, UBR3, UBR4, UCK2, UFD1, UGCG, UGT1A1, UGT1A4, UGT1A5, UGT1A7, UGT2B15, UGT2B7, UHMK1, ULBP2, ULBP3, UNC13A, UNC45A, UPF1, UPK1B, UQCC2, UQCC4, UQCC5, UQCRH, UQCRQ, URB2, UROS, USF2, USO1, USP1, USP12, USP14, USP22, USP32, USP35, USP36, USP37, USP38, USP5, USP6NL, USP7, USP8, USP9X, UTP14A, UTP15, UTP18, UTP25, UTP3, UTP4, UTP6, UXS1, UXT-AS1, VAMP3, VAMP5, VAMP8, VAPA, VAPB, VASN, VASP, VCL, VCPIP1, VCPKMT, VDAC1, VDAC2, VDR, VEGFD, VHLL, VLDLR, VMA12, VMP1, VOPP1, VPS13D, VPS26A, VPS26C, VPS35, VPS35L, VPS37A, VPS37C, VPS4A, VPS4B, VPS72, VRK2, VSIG1, VSIG10, VSIG10L, VSIR, VSTM2L, WAC, WARS1, WASF1, WASF2, WASHC5, WASL, WDR1, WDR12, WDR20, WDR3, WDR43, WDR45B, WDR5, WDR53, WDR75, WDR82, WDR83OS, WEE1, WFDC8, WFIKKN1, WIPI1, WNT7A, WNT7B, WSB2, WWP1, WWP1-AS1, WWTR1, WWTR1-AS1, XPNPEP1, XPO6, XPO7, XPOT, YARS1, YARS2, YDJC, YES1, YIPF1, YIPF2, YIPF6, YOD1, YWHAG, YWHAH, YWHAZ, YY1AP1, ZBED2, ZBED3 (PMID 33660061)
- ZBED4, ZBTB20, ZBTB38, ZBTB4, ZBTB49, ZBTB5, ZBTB7B, ZC3H12C, ZC3H15, ZC3H4, ZC3H7A, ZC4H2, ZCCHC2, ZCCHC8, ZCWPW2, ZDHHC14, ZDHHC16, ZDHHC18, ZDHHC5, ZDHHC6, ZDHHC9, ZEB1, ZEB1-AS1, ZFAND2B, ZFAND6, ZFAS1, ZFP36, ZFP36L1, ZFP42, ZFP69B, ZFP91, ZFPM1, ZFPM2, ZFX, ZFY, ZFYVE1, ZFYVE9, ZKSCAN5, ZMAT3, ZMPSTE24, ZMYND15, ZMYND19, ZNF114, ZNF12, ZBTB35, ZNF140, ZNF146, ZNF148, ZNF165, ZNF185, ZNF189, ZNF202, ZNF212, ZNF213, ZNF217, ZNF223, ZNF24, ZNF280C, ZNF281, ZNF286A, ZNF317, ZNF319, ZNF324, ZNF326, ZNF341-AS1, ZNF358, ZNF395, ZNF398, ZNF416, ZNF425, ZNF48, ZNF485, ZNF516, ZNF516-AS1, ZNF518B, ZNF524, ZNF526, ZNF543, ZNF547, ZNF548, ZNF551, ZNF554, ZNF555, ZNF556, ZNF560, ZNF562, ZNF570, ZNF574, ZNF581, ZNF583, ZNF593, ZNF596, ZNF598, ZNF614, ZNF644, ZNF646, ZNF648, ZNF649, ZNF654, ZNF674, ZNF696, ZNF699, ZNF706, ZNF71, ZNF747, ZNF770, ZNF771, ZNF777, ZNF787, ZNF791, ZNF800, ZNF805, ZNF829, ZNF830, ZNF836, ZNF843, ZP3, ZPLD1, ZPR1, ZSCAN22, ZSCAN31, ZSCAN32, ZSWIM4, ZSWIM6, ZUP1, ZXDB, ZYG11B, ZYX (PMID 33660061)
- AAR2, ABHD17B, ABHD3, ABHD5, ABL2, ABTB2, ACKR5, ACTA1, ACTRT3, ADAT3, ADRM1, AFDN, AFF4, AFG2B, AGAP1-IT1, GPAT3, AHSA2P, AIFM2, AKAP17A, ALKBH1, ALS2, AMBRA1, AMIGO3, AMMECR1L, AMOTL2, ANGPTL2, ANGPTL4, ANKHD1, ANKLE2, ANKRD10, ANKRD10-IT1, ANKRD36, ANKRD37, AOC3, AP4B1, API5, APOE, APOM, APTR, APTX, AQP3, ARC, ARCN1, ARF4, ARID3B, ARID4B, ARL5B, ARL8B, ARL9, ARMC5, ARMCX3, ARMCX6, ARMH3, ARPP19, ARRDC3, ASB6, ASB7, ASGR1, ASIC4, ASPHD1, ATF5, ATG101, ATG16L1, ATG4D, ATOSA, ATP13A3-DT, ATP2C1, ATP5MFP3, ATP5MJ, ATP6V1C1, ATP9A, AXIN2, BAMBI, BCL2L11, BET1L, BEX2, BGLAP, BICC1, BICDL2, BMP4, BOD1L1, BORCS8, BRAP, BRD2, BRF2, BROX, BRPF1, BRPF3, BSDC1, BTBD7, BTN2A1, BTN2A3P, BZW1, C11orf96, C17orf67, C1D, C1orf52, C21orf91, C2orf42, TSLIG2, C5AR1, C9orf85, CA2, CAB39L, CACNA1G, CACYBP, CAMSAP3, CANT1, CANX, CASC15, CBLL1, CBX4, CCDC117, CCDC59, CCDC66, CCNE1, CCNK, CCNL1, CCT2, CCT4, CD274, CD300A, CD83, CD86, CDC23, CDC25A, CDC26, CDC42, CDC6, CDCA5, CDK11B, CDK5R1, CDKL3, CDKN2AIP, CDV3, CELF1, CENPN, CERS1, CFAP53, CFP, CGAS, CHD1, CHORDC1, CHPF2, CIRSR, CISH, CLCF1, CLK1, CLK3, CLP1 (PMID 28065790)
- CLPB, CLU, CNNM4, CNP, CNST, COG3, COPA, COPS2, COQ10B, CPEB4, CPSF6, CREB3L2, CRIPT, CRTC2, CRYAB, CSRNP1, CSRP2, CST6, CSTF3, CTSE, CWC15, CWC25, CYTOR, DACT1, DACT3, DAGLB, DAND5, DAZAP2, DBIL5P, DCAF10, DCAF5, DCLRE1B, DCP1A, DCTN5, DDA1, DDRGK1, DDX24, DDX3X, DDX3Y, DDX52, DDX6, DEF8, DGKE, DHDH, DHRS4L1, DHX57, DIRAS1, DIS3L2, DKK1, DMRTA2, DNAJA1P5, DNAJA2, DNAJB2, DNAJC2, DNAJC24, DNAJC3, DNAJC5, DNTTIP2, DONSON, DRICH1, DUSP10, DUSP2, E2F6, EAF1, EBF4, ECD, EDC3, EDRF1, EFNB2, EGLN1, EGR2, EID3, EIF1AD, EIF2AK3, EIF4ENIF1, EIF5, EIF5A2, ELOA, ELOCP29, ELOF1, ELOVL5, ENO2, EPC1, EPHB3, ERO1B, EWSR1, EXOC7, FAM117A, FAM209A, FAM222A, FAM32A, SACK1A, FAM91A1, FASTKD5, FAT3, FBLL1, FBXO33, FBXW7, FEM1B, FERMT3, FERRY3, FGFR3, FHIP2A, FICD, FLCN, FLNC, FNDC9, FOSB, FOSL1, FOXD4, FOXK2, FOXQ1, FRS2, FST, FTHL17, FTO, FTO-IT1, GABPB1, GADD45G, GAL3ST1, GAPVD1, GAST, GATA6, GCC2, GCNA, GDF1, GDF15, GEM, GFPT1, GLUL, GMFB, GNAS, GOLGA6L6, GOLT1B, GOSR2, GPATCH11, GPATCH2L, GPN1, GPN2, GPR137B, GPR15LG, GPR179, GPHRB, GPRASP1, GPRC5A, GRPEL1, GTF2B, GTF3C3, GTF3C4, GTPBP4 (PMID 28065790)
- GUSBP1, H2BC12, H4C1, HAPSTR1, HAUS2, HBA2, HBS1L, HCCS, HDAC5, HEATR5A, HEY1, HHEX, HIBCH, HIC2, HM13, HMBOX1, HNRNPU, HP, HPCAL1, HRK, HSP90AA1, HSP90AA2P, HSP90AB2P, HSP90AB5P, HSPA2, HSPA4, HSPA4L, HSPA8, HSPD1, HSPD1P5, HSPD1P6, HSPE1P9, HYMAI, ICAM4, ICAM5, ID2, IDI2-AS1, IDS, IDSP1, IER5, IER5L, IL11, IMPA1, ING1, ING5, INHBB, INIP, IP6K2, IRAK2, IRX1, IRX2, ISY1, JMJD6, JPH4, KBTBD8, KCNE5, KCNJ14, KCNQ1OT1, KDM2A, KHDC4, KIF1B, KLC2, KLF11, KLF4, KLF5, KLHL11, KLHL15, KLHL21, KLHL28, KLHL7, KRT14, KRT16, KRT16P2, KRT16P6, KRT17P1, KRT17P2, KRT17P3, KRT42P, KRT79, LAG3, LAMTOR3, LARP1B, LARP4, LARP4B, LASP1NB, LATS2, LEAP2, LINC00313, LINC00630, LINC00641, LINC00944, LINC01515, LINC01564, LINC01911, LINC02148, LINC02159, LINC02245, LINC02290, LINC-PINT, LLPH, LMTK2, LRIF1, LRRC2, LRRC59, LRRFIP2, LSMEM1, LUC7L3, LUZP6, LY6K, LYRM4, MAD2L1BP, MAFB, MAFK, MAGOH, MAIP1, MALINC1, MAP1LC3B, MAP1LC3BP1, MAP2K3, MAP2K4, MAP3K8, MAP3K9, MAPRE1, MBOAT7, MCPH1, MDM4, MED10, MED26, MED6, MEX3B, MFAP3, MIA, MIA3, MICB, MIDN, MIER3, MIR22HG, MKRN1, MLF1, MLXIP, MOB4, MON2, MORC3, MORF4L2, MOSMO, MPHOSPH10, MRPL44, MRPL47, MSANTD3, MT3 (PMID 28065790)
- MTERF1, MUSK, MYDGF, MYH3, MYLIP, NAA16, NAA50, NAIF1, NAMPT, NANOS3, NAP1L4, NCAPH2, NCBP2AS2, NDEL1, NDFIP1, NET1, NFKBIB, NGDN, NID1, NKIRAS2, NKRF, NKX3-1, NNAT, NOCT, NOP53, NOP56P2, NPC1L1, NPHP3, NPLOC4, NPTX1, NR4A2, NR4A3, NRARP, NRAS, NRDE2, NUDT14, NUDT17, NUP50, NUP58, NUP98, NUS1, NUTM2B-AS1, NUTM2G, NXT2, NYNRIN, OAZ2, OPA1, OSR2, OTUD1, OTUD6B-AS1, OTULIN, P4HA2, PAFAH1B2, PAPOLG, PAQR3, PAXBP1, PCGF3, PCYT1A, PDE12, PDE4DIP, PDIA6, PDLIM5, PDZD8, PEA15, PELO, PFKFB3, PGF, PGM3, PHAX, PHF1, PHF8, PIK3R3, PIK3R5, PIWIL4, PKD1, PLA2G4C, PLAA, PLAC8L1, PLAGL2, PLEKHA3, PLIN2, PLK2, PLPP5, PMVK, PNP, POMZP3, PPID, PPIEL, PPP1R10, PPP1R18, PPP1R27, PPP1R3C, PPP2CB, PPP2R2A, PPP2R2D, PPP2R5C, PPP3R1, PPP4R1L, PPP4R2, PPP6C, PPP6R1, PQBP1, PRDM2, PRKRIP1, PRPF18, PRPF38A, PRPF40A, PRRC1, PRRG1, PRTFDC1, PSMC2, PSMD11, PSMD14, PSMD7, PTAFR, PTCD3, PTGER4, PTOV1-AS1, PTRH2, PURA, PURB, PYCARD-AS1, RAB11FIP1, RAB11FIP5, RAB18, RAB21, RAB2A, RABGEF1, RAD18, RAE1, RAET1K, RAMAC, RAP1GAP, RASD1, RASL11A, RASL11B, RBAK, RBBP6, RBM14, RBM14-RBM4, RBM15, RBM24, RBM25, RBM33, RBM4, RBM48, RBP7, RC3H1, RDH10, RELB (PMID 28065790)
- REM2, REP15, RFX8, RGCC, RGPD5, RGS16, RGS2, RIOK2, RIOK3, RLF, RLIM, RMND5A, RMRP, RND3, RNF103, RNF122, RNF152, RNF216, RNF216P1, RNF38, RNF4, RNMT, RNU11, RNU6ATAC, RNVU1-18, RP9, RP9P, RPA4, RPGRIP1L, RPL13P5, RPL32, RPL36A-HNRNPH2, RPPH1, RPRD1A, RPS16P5, RPS21, RPS24, RPS27, RRAD, RRN3, RSL1D1, RSRC2, RSRP1, RUNX2-AS1, RUNX3, S100P, S1PR3, SACS, SAMD8, SAMTOR, SAR1A, SAR1B, SART1, SBDS, SBNO1, SCAF11, SCAF4, SCARNA2, SCARNA5, SCARNA7, SCML1, SCYL2, SDE2, SEC13, SEC24A, SEC24D, SEC61A1, SEC61A2, SEC61B, SEC61G, SECISBP2L, SELENOM, SELENOS, SEMA7A, SERP1, SERPINH1, SESN2, SETDB1, SF3B1, SFPQ, SGK1, SGMS2, SIRT4, SKIL, SLC20A1, SLC25A25, SLC26A5, SLC30A3, SLC30A7, SLC33A1, SLC39A6, SLC3A1, SLC5A3, SLC6A10P, SLC6A13, SLC6A6, SLC9A1, SLC9A5, SLU7, SMAD7, SMCR2, SMG1, SMG8, SMIM11, SMN1, SMNDC1, SNAI1, SNAR-A3, SNAR-B2, SNAR-D, SNAR-F, SNAR-G1, SNAR-G2, SNAR-H, SNHG21, SNHG29, SNHG7, SNHG9, SNIP1, SNORA10, SNORA14A, SNORA19, SNORA20, SNORA21, SNORA27, SNORA28, SNORA29, SNORA31, SNORA33, SNORA36A, SNORA37, SNORA3B, SNORA4, SNORA17B, SNORA46, SNORA52, SNORA54, SNORA64, SNORA71A, SNORA71C, SNORA72, SNORA73A, SNORA73B, SNORA74A, SNORA75, SNORA80B, SNORA81, SNORD100, SNORD101, SNORD11 (PMID 28065790)
- SNORD110, SNORD11B, SNORD12, SNORD12B, SNORD12C, SNORD15A, SNORD17, SNORD19, SNORD1B, SNORD21, SNORD25, SNORD28, SNORD30, SNORD32A, SNORD33, SNORD34, SNORD35A, SNORD35B, SNORD38A, SNORD3B-1, SNORD43, SNORD46, SNORD49A, SNORD50B, SNORD55, SNORD56, SNORD56B, SNORD63, SNORD65, SNORD66, SNORD67, SNORD68, SNORD69, SNORD70, SNORD71, SNORD74, SNORD8, SNORD83A, SNORD83B, SNORD89, SNORD91A, SNORD91B, SNORD95, SNORD96A, SNORD97, SNORD99, SNRPB2, SNX3, SOCS3, SON, SPACDR, SPCS2P1, SPCS3, SPECC1, SPEN, SPHK1, SPINDOC, SPON2, SPRTN, SPRY4, SPTY2D1, SRP19, SRP54, SRPRA, SRRM2, SRRM3, SRRT, SRSF6, SSH1, STAG3, STAM, STAMBP, STK35, STX3, SUGT1P1, SVIL-AS1, SYCE3, SYS1, TAF13, TARDBP, TBPL1, TBX3, TCAP, TCEA1, TCEAL9, TCP1, TENT5A, TENT5C, TERF2IP, TET2, TFAP2C, TFB2M, TFEB, TFIP11, TFPI2, TFRC, THAP3, THBD, THBS1, TIAM2, TICAM1, TIGD3, TIMM17A, TIMM23B, TLE4, TLK2, TMC6, TMED5, TMED7-TICAM2, TMEM11, TMEM167B, TMEM38B, TMEM39A, TMEM41A, TMEM41B, TNFRSF10D, TOLLIP, TPTEP1, TRA2B, TRAIP, TRAPPC10, TRAPPC13, TRIB1, TRIM11, TRIM26, TSC22D2, TSN, TSNAX, TSPYL2, TSSC4, TTC28-AS1, TTC36, TTF1, TTTY14, TUBB3, TUFT1, TVP23B, TVP23C, TXNDC5, TXNL4B, UAP1, UBC, UBE2A, UBE2D1, UBE2D3, UBE2E3, UBE2Q1, UBFD1, UBTF, UBXN8 (PMID 28065790)
- UCHL1, UFM1, UGDH, ULBP1, ULK2, UPF2, UPP1, USB1, USP31, USP42, USPL1, UTP11, UTP23, VGF, VMA21, VPS18, VPS37D, VTRNA1-1, VTRNA1-2, VTRNA1-3, VTRNA2-1, WAPL, WASHC2C, WASHC2EP, WDR33, WDR47, WDR97, WFDC21P, WHAMM, WHAMMP1, WHAMMP3, WHRN, WIPF2, WNT3, WTAP, WWP2, XBP1, XKR8, YIPF5, YKT6, YPEL5, YRDC, YTHDC1, YTHDF1, YTHDF2, YTHDF3, YWHAE, YY1, ZBTB11, ZBTB2, ZBTB21, ZBTB24, ZBTB34, ZBTB43, ZBTB6, ZC3H12A, ZC3HAV1, ZCCHC10, ZDHHC20, ZFAND5, ZFC3H1, ZHX1-C8orf76, ZIK1, ZMYM2, ZMYM5, ZMYND11, ZNF10, ZNF101, ZNF112, ZNF121, ZNF134, ZNF136, ZNF143, ZNF169, ZNF175, ZNF211, ZNF222, ZNF224, ZNF226, ZNF256, ZNF263, ZNF267, ZNF275, ZNF304, ZNF329, ZNF341, ZNF35, ZNF384, ZNF394, ZNF408, ZNF410, ZNF419, ZNF426, ZNF430, ZNF432, ZNF436, ZNF451, ZNF460, ZNF461, ZNF468, ZNF497, ZNF503, ZNF511, ZNF513, ZNF519, ZNF530, ZNF532, ZNF557, ZNF567, ZNF567-DT, ZNF57, ZNF584, ZNF600, ZNF615, ZNF622, ZNF625, ZNF668, ZNF669, ZNF670, ZNF682, ZNF695, ZNF701, ZNF703, ZNF721, ZNF738, ZNF746, ZNF761, ZNF765, ZNF767P, ZNF77, ZNF778, ZNF813, ZNF84, ZNF840P, ZNF844, ZNF845, ZNF846, ZNF850, ZNF880, ZNF92, ZNRF2P1, ZRSR2, ZSCAN20 (PMID 28065790)
- ADM, ADORA2B, AHSA1, AKIRIN2, AKR1C2, ASF1A, BAG3, BEND6, BRSK1, CBLB, CCPG1, CD69, CDKN1A, CKS2, CREB1, CREBRF, CREG1, CTNNAL1, CTSL, DDIT3, DEDD2, DNAJA1, DNAJA4, DNAJB1, DNAJB6, DUSP1, DUSP11, DUSP5, EDNRB, EID2B, EIF1, FAM53C, FBXO30, FKBP4, FMC1, FTH1P11, FTH1P12, FTH1P3, FTH1P7, GABARAPL1, GADD45A, GCLM, GLA, GPAT3, H3-3B, HMOX1, HSP90AB1, HSPA1A, HSPA1B, HSPB1, HSPE1, HSPH1, ICOS, IL27RA, ITPK1-AS1, LITAF, LPXN, LRP8, MAFG, ME1, METTL21A, MGST1, MINDY1, MRPL18, MSC, MSRB1, MXD1, NINJ1, NLRP12, NQO1, NQO2, NRIP3, NXF1, ODC1, OSER1, PANX2, PCF11, PELI2, PGD, PHTF1, PIM1, PIR, PMAIP1, POFUT1, PPP1R15A, PSMB2, PSMD1, PSMD12, PTGES3, RAB8B, RGS1, RHEB, RIT1, RN7SK, RPS6KA2, RPS7, SAT1, SELENOK, SERTAD1, SLC3A2, SLC7A11, SLC7A5, SOD1, SQSTM1, SRGN, SRXN1, ST13, STIP1, STOX2, TAF7, TARS1, TBC1D15, TESK1, TIPARP, TNFAIP2, TUBB4B, TXN, TXNRD1, UBB, UNKL, VCP, VPS37B, WBP2, ZFAND2A, ZFR, ZNF366 (PMID 22363418)
- AHRR, AKR1C1, AKR1C3, ALDH3A1, ATF3, BLM, CCL26, CCN2, CDH3, CDH4, CHGA, CHI3L1, CLDN11, CLDN12, CLDN14, CLDN15, CLDN17, CLDN4, CLDN5, CLDN6, CLDN7, CLDN9, CRB3, CX3CL1, DEFB1, DLL1, DNAJB4, EDN1, EP300, ESAM, F11R, FLG, FOS, FTH1, FTL, GADD45B, GCLC, GPX2, GPX3, GSR, H2AX, HIF3A, HSPA1L, HSPA6, ICAM1, ICAM2, IL1A, IL1B, IL1R2, IL33R, IL24, IL6ST, IVL, JAM2, JAM3, KRT17, MAFF, MAP3K4, MAPK14, MIR1202, MIR1207, MIR1225, MIR1228, MIR1246, MIR1268A, MIR1268B, MIR1275, MIR1290, MIR150, MIR1908, MIR1909, MIR1915, MIR3196, MIR375, MIR3940, MIR3960, MIR4443, MIR4466, MIR4488, MIR4508, MIR4516, MIR4651, MIR4690, MIR4707, MIR4745, MIR4787, MIR572, MIR638, MIR642B, MIR663A, MIR665, MIR762, MIR885, MIR92B, MIR939, MKI67, MMP10, MT1G, NECTIN2, NFAT5, NFE2L2, PECAM1, PLAUR, PTGS2, RAD51, S100A1, S100A9, SERPINB2, TIMP1, TLR4, TNF (PMID 27404394)
- AHR, AKR1B10, ALDH1A3, ATF6, ATM, CCL20, CD151, CEBPB, CHEK1, CXCL1, CXCL2, DNAJB9, EGFR, HAS2, HAS3, HIF1A, HSPA5, ITGA5, ITGB4, ITGB5, JUN, LAMA1, LAMA2, LAMA4, LAMB3, LAMC1, LCN2, MAF, MDM2, MIR106A, MIR130B, MIR132, MIR182, MIR185, MIR18A, MIR192, MIR193B, MIR1973, MIR203A, MIR21, MIR22, MIR222, MIR224, MIR27A, MIR3135B, MIR3195, MIR320A, MIR378C, MIR378F, MIR3911, MIR422A, MIR4298, MIR4454, MIR4484, MIR4492, MIR4521, MIR4530, MIR455, MIR4732, PLAU, PRDX1, RAD17, S100A8, SOD2, TP53, XDH (PMID 27865774)
- ABCA1, ABCC1, ACADM, AMD1, ARPC1B, ATR, AURKB, BMAL1, CASP6, CASP7, CCNB2, CCND1, CCND2, CPT1A, CSF3, CXCL5, CYP27B1, CYP2E1, DNA2, DUSP6, FADS1, FANCC, FHL2, GART, GLIPR1, GOT2, HMGA1, HNRNPC, ITGA2, ITGA3, KPNA2, MAT2A, MCM10, MED30, MIR149, NAT1, NCOA3, NUP37, NUP93, PLA2G4A, PRIM2, QDPR, RPL27A, RPS6KA1, RRM2, SERPINA1, SLC7A6, SNRPB, SREBF1, TEAD4, TGS1 (PMID 30610935)
- A2ML1, ALDOB, ALDOC, APOBEC3B, ARHGEF7, BMAL2, CTSV, DLAT, DLST, ELOVL4, ENO1, FAM167A, FAM20C, GLS, H3C4, HK2, INHBA, KCNMA1, KDELR3, KLK6, KRT78, KYNU, LCE3D, LINC00520, OGDH, OLAH, OSMR, P2RX5, PFKM, PFKP, PPARD, RAP1GAP2, RASGRP3, RGS20, RNASE7, RPL17, SBSN, SFXN3, SH3KBP1, SMOC1, SPRR1A, SPRR2B, SPRR3, TALDO1, TMPRSS11E, TNFAIP3, VAT1, ZNF274, ZNF83 (PMID 30291989)
- PZP2P, AQP5-AS1, ARGLU1-DT, BZW1-AS1, CASC9, CCDC26, CLCA3P, EML2-AS1, FABP5P3, FOCAD-AS1, GLCCI1-DT, H19, HAR1B, HCCAT5, HYAL6P, JARID2-AS1, KRTAP5-AS1, LINC00312, LINC00840, LINC00857, LINC00957, LINC01436, LINC01881, LINC01990, LINC02069, LINC02125, MEIS1-AS3, MIR124-2HG, MRPL23-AS1, MYO18B-AS1, PART1, PSMD6-AS2, RPS26P11, SCN1A-AS1, SMIM35, SRD5A3-AS1, STARD7-AS1, TNFRSF14-AS1 (PMID 32739445)
- AFP, AKR1C8, ANKRD42, ANXA10, BTBD8, CATSPER3, CDK8, CREM, CYSRT1, DBF4, DLX2, ERI2, ETV5, FGF7, FTMT, FUBP3, HKDC1, IFI44, JHY, LGI4, MTMR12, NAV3, NHSL1, NMD3, NUDT7, OSGIN1, RAG1, SERPINB7, SIPA1L3, SLC16A14, SLC38A6, SPAG1, ST18, SULT6B1, TRIM16L, TRMT10A (PMID 30579903)
- ATOX1, CDH5, CERS2, CHST2, CLDN10, CLDN3, CYP2A13, CYP2A6, CYP2B6, ERCC2, FES, FMO3, G6PD, GLRX, GSTT1, HMOX2, LAMTOR5, MAPK8, MBP, NCF2, OXSR1, NECTIN1, RASA1, ROCK2, RPTOR, SBNO2, SLC1A4, SLC22A2, SLCO2B1, SULT1A1, TGFA, TJP1, TJP2, TLR6 (PMID 29505817)
- CA12, CAT, CBR1, CSF2, CYP1A2, CYP2C9, CYP2S1, CYP3A5, GSTA4, HSD11B1, MIR7977, MT2A, SLCO4A1, TIMP2, UGT1A6 (PMID 29501877)
- ACTG1, ARPC3, C12orf57, CLDND1A, CXCR4, EEF1A1P24, FCGR3A, HNRNPA1P12, LRRN3, LYZ, RPLP0, RPS18P12, VAV3, VPREB3 (PMID 25447457)
- BBS7, BBS9, DNAI3, DNAI4, MIR197, MIR19A, MIR374B, MIR548AP, MIR556, MIR628, MIR642A (PMID 33704509)
- ATG12, ATG16L2, ATG5, BECN1, CYBA, FOXO1, GPX1, NCF1, SLC35D2 (PMID 33146789)
- CCL2, CCL5, CCR2, IL17A, IL18, KMT5B, RELA, SETD1A (PMID 29501574)
- AREG, EREG, MIR675, SPDEF (PMID 25788831)
- MMP12, MMP2, MMP7, MMP9 (PMID 29673796)
- AOX1, CYGB, PRDX4 (PMID 29448087)
- CHRNA5, CHRNA7, GATA2 (PMID 18450646)
- CXCL8, HBEGF, MUC5AC (PMID 18684396)
- DDB2, POLH, XPC (PMID 27694624)
- IL1R1, TGFB1, VEGFA (PMID 25800949)
- NGF, NGFR, NTRK1 (PMID 30076938)
- ABCC4, ABCG2 (PMID 27450509)
- GSTP1, TNFRSF10A (PMID 29459183)
- MMP1, MMP3 (PMID 10836612)
- UGT1A10, UGT1A8 (PMID 22273977)
- CYP1A1 (PMID 17070097)
- CYP1B1 (PMID 16996243)
- CYP4B1 (PMID 27189315)
- EGR1 (PMID 20621662)
- FGF9 (PMID 20464547)
- HOTAIR (PMID 31128153)
- IL6 (PMID 23824089)
- MIR93 (PMID 33660100)
- MUC5B (PMID 30053496)
- TLR2 (PMID 27480279)
- WNT5A (PMID 23349696)

Tobacco Smoke Pollution affects the expression of protein:
- A2M, A2ML1, A4GALT, AASDHPPT, ABCA12, ABHD12B, ABHD14B, ABRACL, ACAT2, ACCSL, ACLY, ACO1, ACO2, ACOT13, ACP2, ACSL3, ACTB, ACTBL2, ACTC1, ACTN1, ACTN4, ACTR1A, ACTR2, ACTR3, ACY1, ADA, ADAM10, ADAM9, ADAMTS14, ADCK5, ADGRE2, ADGRF1, ADGRG6, ADH5, ADK, AFM, AFP, AGR2, AGRN, AHCY, AHNAK, AHSG, AIFM1, AK1, AK2, AK3, AKAP9, AKR1A1, AKR1B1, AKR1B10, AKR1C2, AKR1C3, ALB, ALCAM, ALDH1A1, ALDH1A3, ALDH2, ALDH3A1, ALDH3B1, ALDH7A1, ALDH9A1, ALDOA, ALDOC, ALPL, ANGPTL2, ANGPTL4, ANO6, ANP32A, ANPEP, ANXA1, ANXA11, ANXA2, ANXA3, ANXA4, ANXA5, ANXA6, ANXA7, ANXA8, AOC3, AP2A1, AP2B1, AP3B1, APEH, APEX1, APLP2, APOA1, APOA4, APOB, APOC3, APOD, APOE, APOH, APP, APRT, AQP5, ARCN1, ARF3, ARF4, ARF5, ARF6, ARHGAP17, ARHGAP18, ARHGAP27, ARHGDIA, ARHGDIB, ARL6IP5, ARL8B, ARPC1A, ARPC1B, ARPC2, ARPC3, ARPC4, ARPC5, ARPC5L, ARR3, ARRDC1, ARSA, ARSB, ASAH1, ASS1, ATG2A, ATIC, ATM, ATP12A, ATP13A4, ATP1A1, ATP1B1, ATP2B4, ATP5F1A, ATP5F1B, ATP5F1D, ATP5IF1, ATP5PB, ATP6AP2, ATP6V1A, ATP6V1B2, ATP6V1E1, ATP6V1G1, ATP8B1, ATRN, AZGP1, B2M, B3GNT2, B3GNT6, B3GNT7, B4GALT1, B4GALT4, B4GALT5, BAG3, BAIAP2 (PMID 30291989)
- BAIAP2L1, BANF1, BASP1, BAX, BGN, BID, BIN3, BLMH, BLVRB, BMP1, BOLA2, BPIFA1, BPIFB1, BROX, BSG, BTD, C11orf52, C1orf116, C1QBP, C1R, C1S, C3, C4A, C6orf132, C9, CA13, CA2, CAB39, CALD1, CALM1, CALML3, CALR, CALU, CAND1, CANT1, CAP1, CAPG, CAPN1, CAPN2, CAPN5, CAPN7, CAPNS1, CAPZA1, CAPZA2, CAPZB, CARHSP1, CARS1, CASP14, CAST, CAT, CBR1, CBY2, CC2D1A, CCN1, CCN2, CCNY, CCNYL1, CCT2, CCT3, CCT4, CCT6A, CCT7, CCT8, CD109, CD14, CD2AP, CD44, CD47, CD55, CD58, CD59, CD63, CD81, CD82, CD9, CD99, CDA, CDC37, CDC42, CDCP1, CDH1, CDH3, CDV3, CDY2A, CEACAM1, CEACAM5, CEACAM6, CEACAM7, CEP85L, CES1, CES2, CFAP54, CFAP91, CFB, CFH, CFI, CFL1, CFL2, CGN, CHI3L1, CHMP1A, CHMP1B, CHMP2A, CHMP2B, CHMP3, CHMP4B, CHMP4C, CHMP5, CHMP6, CHP1, CIB1, CKB, CKM, CKMT1A, CLCA4, CLDN3, CLDN7, CLEC11A, CLEC3B, CLIC1, CLIC3, CLIC4, CLIC5, CLIC6, CLIP1, CLN5, CLSTN1, CLTA, CLTB, CLTC, CLU, CMPK1, CNDP2, CNN2, CNP, CNPY2, COL12A1, COL17A1, COL18A1, COL1A1, COL1A2, COL3A1, COL4A1, COL4A2, COL5A1, COL5A2, COL6A1, COL6A2, COL6A3, COL7A1 (PMID 30291989)
